An enzyme

[Reaction]
- (1) uridine + phosphate = uracil + alpha-D-ribose 1-phosphate
- (2) cytidine + phosphate = cytosine + alpha-D-ribose 1-phosphate
- (3) 2'-deoxyuridine + phosphate = uracil + 2-deoxy-alpha-D-ribose 1-phosphate
- (4) thymidine + phosphate = thymine + 2-deoxy-alpha-D-ribose 1-phosphate

[Reactions in KEGG]
- Pyrimidine nucleoside + Orthophosphate <=> Pyrimidine + alpha-D-Ribose 1-phosphate + H+ (R02298)
- Uridine + Orthophosphate <=> Uracil + alpha-D-Ribose 1-phosphate (R01876)
- Cytidine + Orthophosphate <=> Cytosine + alpha-D-Ribose 1-phosphate (R02296)
- Deoxyuridine + Orthophosphate <=> Uracil + 2-Deoxy-D-ribose 1-phosphate (R02484)
- Thymidine + Orthophosphate <=> Thymine + 2-Deoxy-D-ribose 1-phosphate (R01570)

[Substrates]
- uridine; phosphate; cytidine; 2'-deoxyuridine; thymidine

[Products]
- uracil; alpha-D-ribose 1-phosphate; cytosine; 2-deoxy-alpha-D-ribose 1-phosphate; thymine

[Pathways]
- Pyrimidine metabolism (map00240)
- Metabolic pathways (map01100)

The enzyme described above: pyrimidine-nucleoside phosphorylase
EC 2.4.2.2
Class: Transferases > Glycosyltransferases > Pentosyltransferases
Systematic name: pyrimidine-nucleoside:phosphate (2'-deoxy)-alpha-D-ribosyltransferase
Also called: Py-NPase; pdp (gene name)

[Comment]
- Unlike EC 2.4.2.3, uridine phosphorylase, and EC 2.4.2.4, thymidine phosphorylase, this enzyme can accept both the ribonucleosides uridine and cytidine and the 2'-deoxyribonucleosides 2'-deoxyuridine and thymidine [3,6]. The reaction is reversible, and the enzyme does not distinguish between alpha-D-ribose 1-phosphate and 2-deoxy-alpha-D-ribose 1-phosphate in the synthetic direction.

[Orthologs]
- purine/pyrimidine-nucleoside phosphorylase (ppnP, K09913): E. coli ppnP
- pyrimidine-nucleoside phosphorylase (pdp, K00756)

[History]
- EC 2.4.2.2 created 1961, modified 2021

[References]
- Friedkin M and Kalckar H. Nucleoside phosphorylases. In: Boyer PD, Lardy H, Myrback K (eds). The Enzymes. 2nd ed. Vol. 5. New York: Academic Press; 1961. p. 237-255.
- Saunders PP et al. Purification and comparative properties of a pyrimidine nucleoside phosphorylase from Bacillus stearothermophilus. J Biol Chem 244:3691-7 (1969) PMID:4978445
- Hamamoto T et al. Purification and characterization of purine nucleoside phosphorylase and pyrimidine nucleoside phosphorylase from Bacillus stearothermophilus TH 6-2. Biosci Biotechnol Biochem 60:1179-80 (1996) PMID:8782414
- Okuyama K et al. Molecular cloning and expression of the pyrimidine nucleoside phosphorylase gene from Bacillus stearothermophilus TH 6-2. Biosci Biotechnol Biochem 60:1655-9 (1996) PMID:8987664
- Pugmire MJ and Ealick SE. The crystal structure of pyrimidine nucleoside phosphorylase in a closed conformation. Structure 6:1467-79 (1998) PMID:9817849
- Wei XK et al. Induction of nucleoside phosphorylase in Enterobacter aerogenes and enzymatic synthesis of adenine arabinoside. J Zhejiang Univ Sci B 9:520-6 (2008) PMID:18600781
